GPT2 (Homo sapiens): relations recorded in Comparative Toxicogenomics Database
Gene-to-gene relations here were derived automatically, often by joining two papers through a shared chemical. They need not mean that one gene acts on the other.

GPT2 has its expression controlled by PPARA [PMID 19710929].
GPT2 has its state changed by AQP7 [PMID 11972053, 32406909]; AQP9 [PMID 11972053, 19341753, 32406909]; AS3MT [PMID 28537708, 32406909]; CTSL [PMID 23968587, 32406909]; GSTO1 [PMID 16930657, 32406909]; PNP [PMID 12928150, 19248796, 32406909]; SLCO1B1 [PMID 16479312, 32406909].
GPT2 is affected by 1-nitropyrene [PMID 19041380]; 2,3,7,8-tetrachlorodibenzodioxine [PMID 19770486, 20106945, 21215274, 21632981, 32109520]; 2,4-diaminobutyric acid [PMID 28634653]; 2-amino-14,16-dimethyloctadecan-3-ol [PMID 32044396]; 4,4'-sulfonyldiphenol [PMID 31601247]; Aflatoxin B2 alpha [PMID 30157460]; Arsenic Trioxide [PMID 24356939]; CGP 52608 [PMID 28238834]; CH-223191 [PMID 29704546]; Copper [PMID 24690739, 30911355]; L-BMAA [PMID 28634653]; N(alpha)-methyl-L-tryptophan [PMID 31054353]; N-methyl-4-phenylpyridinium [PMID 22776087, 24810058, 28801915]; S-(1,2-dichlorovinyl)-L-cysteine [PMID 33725128, 35811015]; Tungsten carbide [PMID 23052192]; acrylamide [PMID 28959563, 32763439]; aflatoxin B1 [PMID 27153756, 30157460]; all-trans-retinoic acid [PMID 33167477]; aristolochic acid A [PMID 33212167]; arsenite(3-) [PMID 22959463, 32406909]; atrazine [PMID 22378314]; benzo[a]pyrene [PMID 19770486, 20064835, 20106945, 21632981, 21839799, 24356939 and 5 more]; benzo[e]pyrene [PMID 30157460]; butan-1-ol [PMID 29432896]; cadmium atom [PMID 35301059].
GPT2 is affected by calcitriol [PMID 26485663]; carbamazepine [PMID 25979313]; chelator [PMID 30911355]; chloropicrin [PMID 26352163]; cisplatin [PMID 27594783]; cobalt atom [PMID 23052192]; cobalt dichloride [PMID 24356939]; copper(II) sulfate [PMID 19549813]; cyclophosphamide [PMID 24356939]; cyclosporin A [PMID 20106945, 25224403, 27989131]; diazinon [PMID 22964155, 24356939]; disulfiram [PMID 24690739]; doxorubicin [PMID 29803840]; ethanol [PMID 29432896]; hexachlorocyclohexane [PMID 24356939]; hydrogen peroxide [PMID 18951874, 20044591]; lipopolysaccharide [PMID 35811015]; menadione [PMID 20044591]; methapyrilene [PMID 30157460]; methylmercury chloride [PMID 28001369]; motexafin gadolinium [PMID 16357179]; ochratoxin A [PMID 24356939]; perfluorononanoic acid [PMID 32588087]; perfluorooctanoic acid [PMID 26879310]; pirinixic acid [PMID 19710929].
GPT2 is affected by potassium chromate [PMID 22714537]; prothioconazole [PMID 35048155]; quercetin [PMID 21632981]; sunitinib [PMID 31533062]; temozolomide [PMID 31758290]; thapsigargin [PMID 22378314, 29453283]; tunicamycin [PMID 22378314, 29453283]; valproic acid [PMID 29154799]; zinc acetate [PMID 16357179].
GPT2 is in a complex with G3BP1; RORA.